IRS4: pathway-derived functional interactions
Reactome functional interaction network. Organism: Homo sapiens.

- IRS4 is functionally linked, without direction, to [same complex, shared input] IGF1, IGF1R, IGF2.